MNXR185538: reaction in the MetaNetX namespace

Reaction: a maltodextrin (MNXM727738) = a glycogen (MNXM738128) + H2O (WATER)
Not balanced or not checked.

The same reaction in each source database:
- ModelSEED rxn44105: H2O + Glycogens = Maltodextrins
